SKA1 (SGD:S000001506)
Organism: Saccharomyces cerevisiae S288C
Type: Gene Ontology causal activity model

Annotated activities:
- SKA1 has no recorded molecular function [GO_REF:0000015]
- SKA1 acts in nuclear-transcribed mRNA catabolic process [PMID 31304628]
Other statements:
- SKA1 (located in cytoplasm) [PMID 14562095]